Relations of Homo sapiens ZNF596 in Comparative Toxicogenomics Database, through Pathway Commons

ZNF596 is affected by BKM120 [PMID 36139627]; aristolochic acid A [PMID 33212167]; benzo[a]pyrene [PMID 20106945, 22316170, 27901495]; benzo[a]pyrene diol epoxide I [PMID 20382639]; cyclosporin A [PMID 27989131]; formaldehyde [PMID 23649840]; iron dichloride [PMID 35984750]; resorcinol [PMID 22623647]; silicon dioxide [PMID 25895662]; sotorasib [PMID 36139627]; succimer [PMID 26378955]; sunitinib [PMID 31533062]; trametinib [PMID 36139627]; valproic acid [PMID 28001369, 29154799]; vorinostat [PMID 27188386].